CIITA: innate immunity interactions
Curated in InnateDB. Organism: Homo sapiens.

CIITA interacts with CD74 (physical association; CD74 dna). chromatin immunoprecipitation assays, lymphocyte, Burkitt lymphoma cell line, PMID 18437201
CIITA interacts with CREB1 (transcriptional regulation; CIITA dna). chromatin immunoprecipitation assays, lymphocyte, Burkitt lymphoma cell line, PMID 12391222
CIITA interacts with EHMT2 (physical association; CIITA dna). chromatin immunoprecipitation assay, dendritic cell, monocyte-derived dendritic cell, PMID 21216962
CIITA interacts with HDAC1 (physical association). anti tag coimmunoprecipitation, epithelial cell, embryonic kidney cell line, PMID 12697811
CIITA interacts with HDAC2 (physical association; CIITA dna). chromatin immunoprecipitation assay, dendritic cell, monocyte-derived dendritic cell, PMID 21216962
CIITA interacts with HLA-DRA (physical association; HLA-DRA dna). unspecified method, PMID 12933903; chromatin immunoprecipitation assays, lymphocyte, Burkitt lymphoma cell line, PMID 18437201
CIITA interacts with IRF1 (physical association). electrophoretic mobility supershift assay, duodenal mucosa, PMID 12788988; chromatin immunoprecipitation assays, epithelial cell, epidermis, PMID 12052885; electrophoretic mobility supershift assay, B cell, plasmacytoma cell line, PMID 17300840; unspecified method, PMID 9916712; unspecified method, PMID 11675374; chromatin immunoprecipitation assays, epithelial cell, cervical cancer cell line, PMID 16195385; chromatin immunoprecipitation assays, epithelial cell, adrenocortical carcinoma cell, PMID 18500344
CIITA interacts with IRF1 (physical association; CIITA dna). electrophoretic mobility supershift assay, duodenal mucosa, PMID 12788988; chromatin immunoprecipitation assays, epithelial cell, epidermis, PMID 12052885; electrophoretic mobility supershift assay, B cell, plasmacytoma cell line, PMID 17300840; unspecified method, PMID 9916712; unspecified method, PMID 11675374; chromatin immunoprecipitation assays, epithelial cell, cervical cancer cell line, PMID 16195385; chromatin immunoprecipitation assays, epithelial cell, adrenocortical carcinoma cell, PMID 18500344
CIITA interacts with IRF1 (transcriptional regulation). electrophoretic mobility supershift assay, fibroblast, kidney, PMID 16982896; electrophoretic mobility supershift assay, lymphocyte, Burkitt lymphoma cell line, PMID 15950283; electrophoretic mobility supershift assay, PMID 10557076
CIITA interacts with IRF2 (physical association). electrophoretic mobility supershift assay, B cell, plasmacytoma cell line, PMID 17300840; electrophoretic mobility shift assay, PMID 10956389; unspecified method, PMID 9916712
CIITA interacts with IRF2 (transcriptional regulation). electrophoretic mobility supershift assay, fibroblast, kidney, PMID 16982896; electrophoretic mobility supershift assay, lymphocyte, Burkitt lymphoma cell line, PMID 15950283; electrophoretic mobility supershift assay, PMID 10557076
CIITA interacts with IRF4 (physical association; CIITA dna). chromatin immunoprecipitation assay, dendritic cell, monocyte-derived dendritic cell, PMID 21216962
CIITA interacts with IRF4 (transcriptional regulation; CIITA dna). chromatin immunoprecipitation assays, lymphocyte, Burkitt lymphoma cell line, PMID 15242870
CIITA interacts with IRF8 (physical association; CIITA dna). chromatin immunoprecipitation assays, lymphocyte, Burkitt lymphoma cell line, PMID 15242870; chromatin immunoprecipitation assay, dendritic cell, monocyte-derived dendritic cell, PMID 21216962
CIITA interacts with IRF8 (physical association; IRF8 dna, CIITA dna). chromatin immunoprecipitation assays, lymphocyte, Burkitt lymphoma cell line, PMID 15242870; chromatin immunoprecipitation assay, dendritic cell, monocyte-derived dendritic cell, PMID 21216962
CIITA interacts with MYBPC2 (physical association; MYBPC2 dna). chromatin immunoprecipitation assays, lymphocyte, Burkitt lymphoma cell line, PMID 18437201
CIITA interacts with MYC (physical association; CIITA dna). chromatin immunoprecipitation assays, epithelial cell, cervical cancer cell line, PMID 16195385
CIITA interacts with PRDM1 (physical association; CIITA dna). unspecified method, PMID 12150891; unspecified method, PMID 12052884; unspecified method, PMID 11101876; chromatin immunoprecipitation assay, dendritic cell, monocyte-derived dendritic cell, PMID 21216962
CIITA interacts with PRDM1 (transcriptional regulation). chromatin immunoprecipitation assays, lymphocyte, myeloma cell line, PMID 16982896; electrophoretic mobility supershift assay, fibroblast, kidney, PMID 16982896
CIITA interacts with PSMD3 (physical association; PSMD3 dna). chromatin immunoprecipitation assays, lymphocyte, Burkitt lymphoma cell line, PMID 18437201
CIITA interacts with RAB4B (physical association; RAB4B dna). chromatin immunoprecipitation assays, lymphocyte, Burkitt lymphoma cell line, PMID 18437201
CIITA interacts with RELA (physical association; CIITA dna). chromatin immunoprecipitation assay, dendritic cell, monocyte-derived dendritic cell, PMID 21216962
CIITA interacts with RFX5 (physical association; RFX5 dna). chromatin immunoprecipitation assays, lymphocyte, Burkitt lymphoma cell line, PMID 18437201
CIITA interacts with SMARCA4 (physical association; CIITA dna). chromatin immunoprecipitation assays, epithelial cell, cervical cancer cell line, PMID 16195385; chromatin immunoprecipitation assays, epithelial cell, cervical cancer cell line, PMID 18500344
CIITA interacts with SP1 (physical association; CIITA dna). chromatin immunoprecipitation assay, dendritic cell, monocyte-derived dendritic cell, PMID 21216962
CIITA interacts with SPI1 (physical association; CIITA dna). chromatin immunoprecipitation assay, dendritic cell, monocyte-derived dendritic cell, PMID 21216962
CIITA interacts with SPI1 (transcriptional regulation; CIITA dna). chromatin immunoprecipitation assays, lymphocyte, Burkitt lymphoma cell line, PMID 15242870
CIITA interacts with STAT1 (physical association). chromatin immunoprecipitation assays, epithelial cell, epidermis, PMID 12052885; unspecified method, PMID 9916712; chromatin immunoprecipitation assays, lymphocyte, Burkitt lymphoma cell line, PMID 15242870; chromatin immunoprecipitation assays, lymphocyte, Burkitt lymphoma cell line, PMID 12391222; chromatin immunoprecipitation assays, epithelial cell, cervical cancer cell line, PMID 16195385; chromatin immunoprecipitation assays, epithelial cell, adrenocortical carcinoma cell, PMID 18500344
CIITA interacts with STAT1 (physical association; CIITA dna). chromatin immunoprecipitation assays, epithelial cell, epidermis, PMID 12052885; unspecified method, PMID 9916712; chromatin immunoprecipitation assays, lymphocyte, Burkitt lymphoma cell line, PMID 15242870; chromatin immunoprecipitation assays, lymphocyte, Burkitt lymphoma cell line, PMID 12391222; chromatin immunoprecipitation assays, epithelial cell, cervical cancer cell line, PMID 16195385; chromatin immunoprecipitation assays, epithelial cell, adrenocortical carcinoma cell, PMID 18500344
CIITA interacts with TCF3 (physical association; CIITA dna). chromatin immunoprecipitation assays, lymphocyte, Burkitt lymphoma cell line, PMID 15242870
CIITA interacts with TPP1 (physical association; TPP1 dna). chromatin immunoprecipitation assays, lymphocyte, Burkitt lymphoma cell line, PMID 18437201
CIITA interacts with TRIM26 (physical association; TRIM26 dna). chromatin immunoprecipitation assays, lymphocyte, Burkitt lymphoma cell line, PMID 18437201
CIITA interacts with USF1 (physical association). chromatin immunoprecipitation assays, epithelial cell, epidermis, PMID 12052885; electrophoretic mobility supershift assay, epithelial cell, epidermis, PMID 12052885; unspecified method, PMID 9916712; unspecified method, PMID 11675374; chromatin immunoprecipitation assays, epithelial cell, cervical cancer cell line, PMID 16195385
CIITA interacts with USF1 (physical association; CIITA dna). chromatin immunoprecipitation assays, epithelial cell, epidermis, PMID 12052885; electrophoretic mobility supershift assay, epithelial cell, epidermis, PMID 12052885; unspecified method, PMID 9916712; unspecified method, PMID 11675374; chromatin immunoprecipitation assays, epithelial cell, cervical cancer cell line, PMID 16195385
CIITA interacts with ZNF672 (physical association; ZNF672 dna). chromatin immunoprecipitation assays, lymphocyte, Burkitt lymphoma cell line, PMID 18437201
CIITA physically interacts with IRF1 (physical interaction; CIITA dna). electrophoretic mobility supershift assay, PMID 12493643; electrophoretic mobility supershift assay, follicle cell, follicular thyroid cancer cell line, PMID 11675374; electrophoretic mobility supershift assay, glial cell, glioma cell line, PMID 9916712
CIITA physically interacts with IRF2 (physical interaction; CIITA dna). electrophoretic mobility supershift assay, PMID 12493643
CIITA physically interacts with STAT1 (physical interaction; CIITA dna). electrophoretic mobility supershift assay, glial cell, glioma cell line, PMID 9916712
CIITA physically interacts with USF1 (physical interaction; CIITA dna). electrophoretic mobility supershift assay, follicle cell, follicular thyroid cancer cell line, PMID 11675374; electrophoretic mobility supershift assay, glial cell, glioma cell line, PMID 9916712
CREBBP interacts with CIITA (physical association; CIITA dna). chromatin immunoprecipitation assays, epithelial cell, cervical cancer cell line, PMID 16195385
Complex of 3 interactors (transcriptional regulation). electrophoretic mobility supershift assay, PMID 10557076
Complex of 3 interactors (transcriptional regulation; CIITA dna). electrophoretic mobility supershift assay, lymphocyte, Burkitt lymphoma cell line, PMID 12391222
EP300 interacts with CIITA (physical association; CIITA dna). chromatin immunoprecipitation assays, epithelial cell, cervical cancer cell line, PMID 16195385